Reaction: NAD+ + UDP-N-acetylmuramate <-> NADH + H+ + UDP-N-acetyl-3-(1-carboxyvinyl)-D-glucosamine (SABIO-RK)
Pathways: Amino sugar and nucleotide sugar metabolism; Metabolic pathways; Peptidoglycan biosynthesis
KEGG Reaction: R03191